MNXR204468: reaction in the MetaNetX namespace

Reaction: carboxy-gliclazide (MNXM1560579) [side 1] = carboxy-gliclazide (MNXM1560579) [side 2]
Mass and charge balanced. Transport between compartments.
Compounds:
- carboxy-gliclazide (MNXM1560579; vmhM:crglz), C15H17N3O5S, charge -2, SMILES O=C([N-]N1CC2CCCC2C1)NS(=O)(=O)C1=CC=C(C(=O)[O-])C=C1

The same reaction in each source database:
- VMH CRGLZitr: carboxy-gliclazide [endoplasmic reticulum] => carboxy-gliclazide [cytosol]
- VMH CRGLZtev: carboxy-gliclazide [cytosol] => carboxy-gliclazide [extracellular]
